thada (ZFIN:ZDB-GENE-050320-49)
Organism: Danio rerio
Type: Gene Ontology causal activity model

Annotated activities:
- thada acts causally upstream of or within pancreas regeneration [mutant phenotype: PMID 26963759]
- thada acts causally upstream of or within endocrine pancreas development [mutant phenotype: PMID 26963759]
- thada has no recorded molecular function [no data found: GO_REF:0000015]
- thada acts causally upstream of or within type B pancreatic cell development [mutant phenotype: PMID 26963759]